Pathway figure: ER stress activates p38 and JNK through an IRE1/TRAF2/ASK1-mediated signaling pathway
Paper: Benzodiazepinone Derivatives Protect against Endoplasmic Reticulum Stress-Mediated Cell Death in Human Neuronal Cell Lines. Haixia Zou, et al. ACS Chem Neurosci. 2015 Mar 18;6(3):464-475. PMC4368043, Figure 1

Caption: ER stress activates p38 and JNK through an IRE1/TRAF2/ASK1-mediated signaling pathway. ER stress elicits the activation of three resident ER transmembrane proteins including IRE1. IRE1 complexes with TRAF2 and ASK1, allowing for the stimulation of JNK and p38. JNK and p38 phosphorylate and activate the transcription factors AP1 and CHOP, respectively.
